Organism: Actinobacillus pleuropneumoniae serotype 3 (strain JL03)

Member: Galactokinase, gene galK (APJL_1012), UniProt B0BPT5, EC 2.7.1.6
  alpha-D-galactose + ATP = alpha-D-galactose 1-phosphate + ADP + H(+) [RHEA:13553]
  Location: Cytoplasm
  Evidence for the pathway: by sequence model

Pathway: galactose metabolism (carbohydrate metabolism) in Actinobacillus pleuropneumoniae serotype 3 (strain JL03).
